beta-apocarotenoid-14',13'-dioxygenase
Xenopus laevis, Comparative Toxicogenomics Database, MeSH C110027

Beta-apocarotenoid-14',13'-dioxygenase results in increased activity of protein:
- ADORA1 (PMID 12684268)

Interactions in context:
- [beta-apocarotenoid-14',13'-dioxygenase results in increased activity of ADORA1 protein] promotes the reaction [[KCNJ3 protein co-treated with KCNJ6 protein] results in increased transport of Potassium] (PMID 12684268)
- Fluoxetine inhibits the reaction [[beta-apocarotenoid-14',13'-dioxygenase results in increased activity of ADORA1 protein] promotes the reaction [[KCNJ3 protein co-treated with KCNJ6 protein] results in increased transport of Potassium]] (PMID 12684268)
